A compound

## Properties
- Formula: C10H15N3O8
- Exact mass: 305.0859
- Mol weight: 305.24

The compound described above: Convicine
KEGG compound C08430

## Cross-references
- CAS: 19286-37-4
- PubChem: 10625
- ChEBI: 3867
- KNApSAcK: C00001494
- NIKKAJI: J10.001C
